Caption: Valine catabolic pathway showing formation of metabolites listed in Table , which are abnormal in SCEH and HIBCH deficiency. The metabolic origin of 2,3‐dihydroxy‐2‐methylbutyrate is currently unclear. Enzymes are numbered: 2 = propionyl‐CoA carboxylase; 3 = (R)‐methylmalonyl‐CoA mutase; 5 = isobutyryl CoA dehydrogenase. [Color figure can be viewed at http://wileyonlinelibrary.com]
Paper: Clinical, biochemical, and genetic features of four patients with short‐chain enoyl‐CoA hydratase (ECHS1) deficiency. Patricia E. Fitzsimons, et al. Am J Med Genet A. 2018 May;176(5):1115-1127. PMC5947294, Figure 1
Pathway figure: Valine catabolic pathway showing formation of metabolites listed in Table , which are abnormal in SCEH and HIBCH deficiency
